superpathway of acetyl-CoA biosynthesis

Organisms with evidence: Arabidopsis thaliana
Source: PlantCyc 17.0

Reaction steps:
[acetyl-CoA biosynthesis from citrate]
1. citrate + coenzyme A + ATP => oxaloacetate + acetyl-CoA + phosphate + ADP (EC 2.3.3.8; ATP-CITRATE-PRO-S--LYASE-RXN)
   enzyme: ATP-citrate lyase [Arabidopsis thaliana], gene not recorded; evidence: PMID 12376641. Note: ATP-citrate lyase (ACL) catalyzes the ATP- and CoA-dependent cleavage of citrate to form acetyl-CoA and oxaloacetate. In the plant cell cytosol, acetyl-CoA generated in this reaction acts as precursor for the biosynthesis of very long chain fatty acids and many secondary metabolites including flavonoids and terpenoids. In vertebrates, acetyl-CoA generated from citrate feeds into de novo fatty acid biosynthesis and cholesterol biosynthesis. In Arabidopsis, ACL is a heterooctomer of two subunits, ACLA and ACLB. The ACLA subunit is encoded by three genes, and the ACLB subunit is encoded by two genes. The enzyme activity of Arabidopsis ACL was confirmed by heterologous expressing of ACLA-1 and ACLB-2 in yeast where the activity was detected only in the strain co-expressing the two subunits, not in strains expressing the subunits individually.
[pyruvate decarboxylation to acetyl CoA I]
2. coenzyme A + a [pyruvate dehydrogenase E2 protein] N6-S-acetyldihydrolipoyl-L-lysine => acetyl-CoA + a [pyruvate dehydrogenase E2 protein] N6-dihydrolipoyl-L-lysine (EC 2.3.1.12; RXN0-1133)
   enzyme: dihydrolipoyllysine-residue acetyltransferase [Arabidopsis thaliana], encoded by AT3G25860; evidence: PMID 10364395
   follows step 4
3. a [pyruvate dehydrogenase E2 protein] N6-dihydrolipoyl-L-lysine + NAD+ => a [pyruvate dehydrogenase E2 protein] N6-lipoyl-L-lysine + NADH + H+ (EC 1.8.1.4; RXN0-1132)
   no enzyme is linked to this step in the database
4. pyruvate + a [pyruvate dehydrogenase E2 protein] N6-lipoyl-L-lysine + H+ => a [pyruvate dehydrogenase E2 protein] N6-S-acetyldihydrolipoyl-L-lysine + CO2 (EC 1.2.4.1; RXN0-1134)
   no enzyme is linked to this step in the database

Genes (1): AT3G25860

Identifier: PWY-5173
Pathway class: Acetyl-CoA Biosynthesis
Sub-pathways: acetyl-CoA biosynthesis from citrate; pyruvate decarboxylation to acetyl CoA I
Linked pathways: pyruvate -> Calvin-Benson-Bassham cycle -> glycolysis IV
Expected taxonomic range: Magnoliopsida
References: PMID 11171136, 11171137, 12631264, 10364395, 12376641

Summary:
Acetyl-CoA is a central metabolite that plays important roles in many aspects of metabolism. In plant cells, there are at least four distinct acetyl-CoA pools in different subcellular compartments, the cytosol, the mitochondrion, the plastid, and the microbody. Each pool is used in the biosynthesis of distinct metabolites in the corresponding subcellular location. The cytosolic acetyl-CoAs are substrates for the synthesis of many secondary metabolites including flavonoids and terpenoids, and very long chain fatty acids which are themselves substrates for storage lipids and cuticle waxes. The mitochondrial acetyl-CoAs feed into the TCA cycle for the generation of energy and reducing power. The plastid acetyl-CoAs serve as precursors of de novo fatty acid biosynthesis. In the glyoxysome, acetyl-CoAs generated from the breakdown of storage lipids are converted to carbohydrates via the glyoxylate cycle and gluconeogenesis. Research advances in the recent years have addressed questions concerning where the individual acetyl-CoA pools are made from, especially for the mitochondrial, plastid and cytosolic pools. In the mitochondrion and plastid, acetyl-CoA is derived from pyruvate by pyruvate dehydrogenase complex composed of three enzyme activities, pyruvate dehydrogenase, dihydrolipoyl acetyltransferase, and dihydrolipoyl dehydrogenase. Pyruvate is generated from glycolysis in the cytosol which then enters the mitochondrion. In the plastid, pyruvate is generated from the Calvin cycle. Plants have two forms of pyruvate dehydrogenase complex, one in the plastid and the other in the mitochondrion. The two complexes differ in many aspects of enzyme characteristics and regulations. In the cytosol, acetyl-CoA is generated from citrate, which itself is derived from the TCA cycle and exported out of the mitochondrion. The conversion of citrate to acetyl-CoA is catalyzed by citrate-ATP lyase. This enzyme activity has only been detected in plants and vertebrates.
